Under SOS induction conditions:

RecA cleaves LexA repressor, derepressing expression of UmuC and UmuD.
RecA cleaves UmuD, creating the active form, UmuD'.
RecA, Ssb, and UmuD' active UmuC as a DNA polymerase that can cross abasic sites in the template.

Literature:
The active form of DNA polymerase V is UmuD'(2)C-RecA-ATP. Jiang Q Nature 2009 Jul 16, PMID 19606142

These are the curators' notes on the SEED subsystem DNA repair, bacterial UmuCD system.